acrylodan
Homo sapiens, Comparative Toxicogenomics Database, MeSH C038518

Acrylodan binds to protein:
- ALB (PMID 15328891)
- APOA1 (PMID 11087425)

Interactions in context:
- Guanidine affects the folding of [acrylodan binds to ALB protein] (PMID 15353599)
- GSTP1 protein affects the metabolism of [acrylodan co-treated with Glutathione] (PMID 12470677)
